MNXR131893: beta-glucuronidase

Reaction: alpha-D-glucuronic acid (MNXM15881) + phenolphthalein (MNXM74930) = Phenolphthalein beta-D-glucuronide (MNXM168868) + H2O (WATER)
Mass and charge balanced.
Compounds:
- alpha-D-glucuronic acid (MNXM15881; chebi:42717), C6H10O7, charge 0, SMILES O=C(O)[C@H]1O[C@H](O)[C@H](O)[C@@H](O)[C@@H]1O
- phenolphthalein (MNXM74930; chebi:34914), C20H14O4, charge 0, SMILES O=C1OC(C2=CC=C(O)C=C2)(C2=CC=C(O)C=C2)C2=C1C=CC=C2
- Phenolphthalein beta-D-glucuronide (MNXM168868; sabiorkM:28623), C26H22O10, charge 0, SMILES O=C1OC(C2=CC=C(O)C=C2)(C2=CC=C(O[C@@H]3O[C@H](C(=O)O)[C@@H](O)[C@H](O)[C@H]3O)C=C2)C2=CC=CC=C12
- H2O (WATER; mnx:WATER), H2O, charge 0, SMILES [H]O[H]
EC numbers: 3.2.1.31 (beta-glucuronidase)

The same reaction in each source database:
- SABIO-RK 13262: H2O + Phenolphthalein beta-D-glucuronide = D-Glucuronate + Phenolphthalein
